Regulator: CSNK2A1 (casein kinase 2 alpha 1)
Species: Homo sapiens
Database: CollecTRI2
Regulator class: candidate transcription cofactor
Content: signed links from curated resources and from text mining of abstracts (ExTRI2); counts in brackets are statements of an increase or a decrease

Activated targets (34):
- GAP43 (growth associated protein 43): ExTRI2; PMID 9507176, 7808229
- TOP2A (DNA topoisomerase II alpha): ExTRI2; PMID 11266126
- STX4 (syntaxin 4): ExTRI2; PMID 9693005
- APC (APC regulator of Wnt signaling pathway): ExTRI2; PMID 21209074
- MYRF (myelin regulatory factor): ExTRI2; PMID 8657135
- PTEN (phosphatase and tensin homolog): ExTRI2; PMID 18723495
- MYOF (myoferlin): ExTRI2; PMID 8657135
- CXCR6 (C-X-C motif chemokine receptor 6): ExTRI2; PMID 11278484
- HMGB1 (high mobility group box 1): ExTRI2 (3 up, 0 down); PMID 37347224, 37930148
- SNAI1 (snail family transcriptional repressor 1): ExTRI2; PMID 37391010
- PLD2 (phospholipase D2): ExTRI2; PMID 16520553
- CSNK2B (casein kinase 2 beta): ExTRI2; PMID 1551911
- NFE2L2 (NFE2 like bZIP transcription factor 2): ExTRI2 (2 up, 0 down); PMID 29395579, 31936771
- NKX2-5 (NK2 homeobox 5): ExTRI2; PMID 9858576
- TRHR (thyrotropin releasing hormone receptor): ExTRI2; PMID 11278484
- IRF1 (interferon regulatory factor 1): ExTRI2; PMID 10094406
- UBTF (upstream binding transcription factor): ExTRI2; PMID 7651819
- PLD1 (phospholipase D1): ExTRI2; PMID 16520553
- KLF1 (KLF transcription factor 1): ExTRI2; PMID 9722526
- PLA2G2A (phospholipase A2 group IIA): ExTRI2; PMID 11558558
- MME (membrane metalloendopeptidase): ExTRI2; PMID 8943850
- MYOD1 (myogenic differentiation 1): ExTRI2 (2 up, 0 down); PMID 8657135
- GPLD1 (glycosylphosphatidylinositol specific phospholipase D1): ExTRI2 (3 up, 0 down); PMID 16520553
- MYC (MYC proto-oncogene, bHLH transcription factor): ExTRI2; PMID 10448092, 7735324, 2663470, 2073805
- RASGRF1 (Ras protein specific guanine nucleotide releasing factor 1): ExTRI2; PMID 8136372
- BAK1 (BCL2 antagonist/killer 1): ExTRI2; PMID 29033852
- PTGES3 (prostaglandin E synthase 3): ExTRI2; PMID 15040786
- CDH2 (cadherin 2): ExTRI2; PMID 37391010
- VIM (vimentin): ExTRI2; PMID 37391010
- IL6 (interleukin 6): ExTRI2 (3 up, 0 down); PMID 37347224, 37930148
- JUN (Jun proto-oncogene, AP-1 transcription factor subunit): ExTRI2; PMID 1516134, 8234266
- FGB (fibrinogen beta chain): ExTRI2; PMID 9247706
- MYF6 (myogenic factor 6): ExTRI2 (3 up, 0 down); PMID 8657135
- PGR (progesterone receptor): ExTRI2; PMID 10964683

Repressed targets (9):
- AKT1 (AKT serine/threonine kinase 1): ExTRI2 (1 up, 1 down); PMID 23523798, 37391010
- CD44 (CD44 molecule (IN blood group)): ExTRI2; PMID 9788739
- CDKN1A (cyclin dependent kinase inhibitor 1A): ExTRI2; PMID 19855935
- CSNK2A2 (casein kinase 2 alpha 2): ExTRI2 (1 up, 2 down); PMID 29717996, 33944995, 31859160, 36070072, 8252720
- MTOR (mechanistic target of rapamycin kinase): ExTRI2 (1 up, 1 down); PMID 23523798, 37391010
- RPS6KB1 (ribosomal protein S6 kinase B1): ExTRI2; PMID 23523798
- SIRT1 (sirtuin 1): ExTRI2 (2 up, 1 down); PMID 21968188
- SLC8B1 (solute carrier family 8 member B1): ExTRI2; PMID 36552754
- TP53 (tumor protein p53): ExTRI2 (1 up, 3 down); PMID 19855935, 20621841, 9707505, 9501176

Targets with no sign in the literature, given a positive sign by the database's default rules (44):
- GADD45GIP1 (GADD45G interacting protein 1): ExTRI2; PMID 17069992
- RYR2 (ryanodine receptor 2): ExTRI2; PMID 10398759
- GPI (glucose-6-phosphate isomerase): ExTRI2; PMID 15637053, 11004567
- MAP1B (microtubule associated protein 1B): ExTRI2; PMID 8690071
- GMFB (glia maturation factor beta): ExTRI2; PMID 7598724
- F5 (coagulation factor V): ExTRI2; PMID 9525959
- MYB (MYB proto-oncogene, transcription factor): ExTRI2; PMID 7735324, 2157164
- RPL41 (ribosomal protein L41): ExTRI2; PMID 9299532
- CALD1 (caldesmon 1): ExTRI2; PMID 10998250
- CTDP1 (CTD phosphatase 1): ExTRI2; PMID 15723518
- APEX1 (apurinic/apyrimidinic endodeoxyribonuclease 1): ExTRI2; PMID 10023679
- OCA2 (OCA2 melanosomal transmembrane protein): ExTRI2; PMID 7975241, 9185603, 7491765
- ABCA1 (ATP binding cassette subfamily A member 1): ExTRI2; PMID 15218032
- NEFL (neurofilament light chain): ExTRI2; PMID 27503460
- MAZ (MYC associated zinc finger protein): ExTRI2; PMID 10448092
- TCF3 (transcription factor 3): ExTRI2; PMID 8657135
- DMD (dystrophin): ExTRI2; PMID 7818551
- MYCN (MYCN proto-oncogene, bHLH transcription factor): ExTRI2; PMID 1923500
- SH2D3A (SH2 domain containing 3A): ExTRI2; PMID 28851847
- PMP2 (peripheral myelin protein 2): ExTRI2; PMID 1856214
- TNF (tumor necrosis factor): ExTRI2; PMID 9580677
- IGF2R (insulin like growth factor 2 receptor): ExTRI2; PMID 8318012
- RB1 (RB transcriptional corepressor 1): ExTRI2; PMID 2562189
- NUCLEOLIN (nucleolin multifunctional protein): ExTRI2; PMID 2804093
- BID (BH3 interacting domain death agonist): ExTRI2; PMID 11583622
- VDR (vitamin D receptor): ExTRI2; PMID 17368182
- SAG (S-antigen visual arrestin): ExTRI2; PMID 10512750, 12748192
- ARNT (aryl hydrocarbon receptor nuclear translocator): ExTRI2; PMID 16129408
- RNF7 (ring finger protein 7): ExTRI2; PMID 12748192
- CDK1 (cyclin dependent kinase 1): ExTRI2; PMID 1400350
- EIF2A (eukaryotic translation initiation factor 2A): ExTRI2; PMID 11913974
- ODC1 (ornithine decarboxylase 1): ExTRI2; PMID 8798774
- TFPI (tissue factor pathway inhibitor): ExTRI2; PMID 2122883
- IBSP (integrin binding sialoprotein): ExTRI2; PMID 12952202
- CDC37 (cell division cycle 37, HSP90 cochaperone): ExTRI2; PMID 12435747, 26885657
- CTNNB1 (catenin beta 1): ExTRI2; PMID 12432063
- PRPF3 (pre-mRNA processing factor 3): ExTRI2; PMID 17932117
- DLG1 (discs large MAGUK scaffold protein 1): ExTRI2; PMID 36153517
- NFKBIA (NFKB inhibitor alpha): ExTRI2; PMID 8662925, 8622692, 9914500
- SRF (serum response factor): ExTRI2; PMID 2200737
- FOS (Fos proto-oncogene, AP-1 transcription factor subunit): ExTRI2; PMID 8437853, 7735324
- NUCKS1 (nuclear casein kinase and cyclin dependent kinase substrate 1): ExTRI2; PMID 1856214
- POLD3 (DNA polymerase delta 3, accessory subunit): ExTRI2; PMID 18157942
- EIF2B1 (eukaryotic translation initiation factor 2B subunit alpha): ExTRI2; PMID 8652127
